Phytoestrogens (part 2 of 2)
Homo sapiens, Comparative Toxicogenomics Database, MeSH D048789

- [Plasticizers co-treated with Cosmetics co-treated with Flame Retardants co-treated with perfluorooctanoic acid co-treated with Phytoestrogens] affects AMP metabolic process, in MCF-7 Cells (PMID 33325755)
- [[Plasticizers co-treated with Cosmetics co-treated with Flame Retardants co-treated with perfluorooctanoic acid co-treated with Phytoestrogens] affects AMP metabolic process] which affects the abundance of Adenosine Monophosphate, in MCF-7 Cells (PMID 33325755)
- [Plasticizers co-treated with Cosmetics co-treated with Flame Retardants co-treated with perfluorooctanoic acid co-treated with Phytoestrogens] affects aspartate metabolic process, in MCF-7 Cells (PMID 33325755)
- [[Plasticizers co-treated with Cosmetics co-treated with Flame Retardants co-treated with perfluorooctanoic acid co-treated with Phytoestrogens] affects aspartate metabolic process] which affects the abundance of Aspartic Acid, in MCF-7 Cells (PMID 33325755)
- [[Plasticizers co-treated with Cosmetics co-treated with Flame Retardants co-treated with perfluorooctanoic acid co-treated with Phytoestrogens] affects aspartate metabolic process] which affects the abundance of N-acetylaspartate, in MCF-7 Cells (PMID 33325755)
- [Plasticizers co-treated with Cosmetics co-treated with Flame Retardants co-treated with perfluorooctanoic acid co-treated with Phytoestrogens] affects ATP metabolic process, in MCF-7 Cells (PMID 33325755)
- [[Plasticizers co-treated with Cosmetics co-treated with Flame Retardants co-treated with perfluorooctanoic acid co-treated with Phytoestrogens] affects ATP metabolic process] which affects the abundance of Adenosine Triphosphate, in MCF-7 Cells (PMID 33325755)
- [Plasticizers co-treated with Cosmetics co-treated with Flame Retardants co-treated with perfluorooctanoic acid co-treated with Phytoestrogens] affects carnitine metabolic process, in MCF-7 Cells (PMID 33325755)
- [[Plasticizers co-treated with Cosmetics co-treated with Flame Retardants co-treated with perfluorooctanoic acid co-treated with Phytoestrogens] affects carnitine metabolic process] which affects the abundance of Acetylcarnitine, in MCF-7 Cells (PMID 33325755)
- [[Plasticizers co-treated with Cosmetics co-treated with Flame Retardants co-treated with perfluorooctanoic acid co-treated with Phytoestrogens] affects carnitine metabolic process] which affects the abundance of butyrylcarnitine, in MCF-7 Cells (PMID 33325755)
- [[Plasticizers co-treated with Cosmetics co-treated with Flame Retardants co-treated with perfluorooctanoic acid co-treated with Phytoestrogens] affects carnitine metabolic process] which affects the abundance of decanoylcarnitine, in MCF-7 Cells (PMID 33325755)
- [[Plasticizers co-treated with Cosmetics co-treated with Flame Retardants co-treated with perfluorooctanoic acid co-treated with Phytoestrogens] affects carnitine metabolic process] which affects the abundance of isobutyryl-1-carnitine, in MCF-7 Cells (PMID 33325755)
- [[Plasticizers co-treated with Cosmetics co-treated with Flame Retardants co-treated with perfluorooctanoic acid co-treated with Phytoestrogens] affects carnitine metabolic process] which affects the abundance of octanoylcarnitine, in MCF-7 Cells (PMID 33325755)
- [[Plasticizers co-treated with Cosmetics co-treated with Flame Retardants co-treated with perfluorooctanoic acid co-treated with Phytoestrogens] affects carnitine metabolic process] which affects the abundance of Palmitoylcarnitine, in MCF-7 Cells (PMID 33325755)
- [[Plasticizers co-treated with Cosmetics co-treated with Flame Retardants co-treated with perfluorooctanoic acid co-treated with Phytoestrogens] affects carnitine metabolic process] which affects the abundance of propionylcarnitine, in MCF-7 Cells (PMID 33325755)
- [Plasticizers co-treated with Cosmetics co-treated with Flame Retardants co-treated with perfluorooctanoic acid co-treated with Phytoestrogens] affects CDP metabolic process, in MCF-7 Cells (PMID 33325755)
- [[Plasticizers co-treated with Cosmetics co-treated with Flame Retardants co-treated with perfluorooctanoic acid co-treated with Phytoestrogens] affects CDP metabolic process] which affects the abundance of Cytidine Diphosphate, in MCF-7 Cells (PMID 33325755)
- [Plasticizers co-treated with Cosmetics co-treated with Flame Retardants co-treated with perfluorooctanoic acid co-treated with Phytoestrogens] affects citrate metabolic process, in MCF-7 Cells (PMID 33325755)
- [[Plasticizers co-treated with Cosmetics co-treated with Flame Retardants co-treated with perfluorooctanoic acid co-treated with Phytoestrogens] affects citrate metabolic process] which affects the abundance of Citric Acid, in MCF-7 Cells (PMID 33325755)
- [Plasticizers co-treated with Cosmetics co-treated with Flame Retardants co-treated with perfluorooctanoic acid co-treated with Phytoestrogens] affects creatine metabolic process, in MCF-7 Cells (PMID 33325755)
- [[Plasticizers co-treated with Cosmetics co-treated with Flame Retardants co-treated with perfluorooctanoic acid co-treated with Phytoestrogens] affects creatine metabolic process] which affects the abundance of Phosphocreatine, in MCF-7 Cells (PMID 33325755)
- [Plasticizers co-treated with Cosmetics co-treated with Flame Retardants co-treated with perfluorooctanoic acid co-treated with Phytoestrogens] affects CTP metabolic process, in MCF-7 Cells (PMID 33325755)
- [[Plasticizers co-treated with Cosmetics co-treated with Flame Retardants co-treated with perfluorooctanoic acid co-treated with Phytoestrogens] affects CTP metabolic process] which affects the abundance of Cytidine Triphosphate, in MCF-7 Cells (PMID 33325755)
- [Plasticizers co-treated with Cosmetics co-treated with Flame Retardants co-treated with perfluorooctanoic acid co-treated with Phytoestrogens] affects ethanolamine metabolic process, in MCF-7 Cells (PMID 33325755)
- [[Plasticizers co-treated with Cosmetics co-treated with Flame Retardants co-treated with perfluorooctanoic acid co-treated with Phytoestrogens] affects ethanolamine metabolic process] which affects the abundance of phosphorylethanolamine, in MCF-7 Cells (PMID 33325755)
- [Plasticizers co-treated with Cosmetics co-treated with Flame Retardants co-treated with perfluorooctanoic acid co-treated with Phytoestrogens] affects fatty acid metabolic process, in MCF-7 Cells (PMID 33325755)
- [[Plasticizers co-treated with Cosmetics co-treated with Flame Retardants co-treated with perfluorooctanoic acid co-treated with Phytoestrogens] affects fatty acid metabolic process] which affects the abundance of stearic acid, in MCF-7 Cells (PMID 33325755)
- [Plasticizers co-treated with Cosmetics co-treated with Flame Retardants co-treated with perfluorooctanoic acid co-treated with Phytoestrogens] affects GDP-mannose metabolic process, in MCF-7 Cells (PMID 33325755)
- [[Plasticizers co-treated with Cosmetics co-treated with Flame Retardants co-treated with perfluorooctanoic acid co-treated with Phytoestrogens] affects GDP-mannose metabolic process] which affects the abundance of Guanosine Diphosphate Mannose, in MCF-7 Cells (PMID 33325755)
- [Plasticizers co-treated with Cosmetics co-treated with Flame Retardants co-treated with perfluorooctanoic acid co-treated with Phytoestrogens] affects GDP metabolic process, in MCF-7 Cells (PMID 33325755)
- [[Plasticizers co-treated with Cosmetics co-treated with Flame Retardants co-treated with perfluorooctanoic acid co-treated with Phytoestrogens] affects GDP metabolic process] which affects the abundance of Guanosine Diphosphate, in MCF-7 Cells (PMID 33325755)
- [Plasticizers co-treated with Cosmetics co-treated with Flame Retardants co-treated with perfluorooctanoic acid co-treated with Phytoestrogens] affects glucose metabolic process, in MCF-7 Cells (PMID 33325755)
- [[Plasticizers co-treated with Cosmetics co-treated with Flame Retardants co-treated with perfluorooctanoic acid co-treated with Phytoestrogens] affects glucose metabolic process] which affects the abundance of glucose-1,6-bisphosphate, in MCF-7 Cells (PMID 33325755)
- [Plasticizers co-treated with Cosmetics co-treated with Flame Retardants co-treated with perfluorooctanoic acid co-treated with Phytoestrogens] affects glutamate metabolic process, in MCF-7 Cells (PMID 33325755)
- [[Plasticizers co-treated with Cosmetics co-treated with Flame Retardants co-treated with perfluorooctanoic acid co-treated with Phytoestrogens] affects glutamate metabolic process] which affects the abundance of Glutamic Acid, in MCF-7 Cells (PMID 33325755)
- [[Plasticizers co-treated with Cosmetics co-treated with Flame Retardants co-treated with perfluorooctanoic acid co-treated with Phytoestrogens] affects glutamate metabolic process] which affects the abundance of N-acetylglutamic acid, in MCF-7 Cells (PMID 33325755)
- [[Plasticizers co-treated with Cosmetics co-treated with Flame Retardants co-treated with perfluorooctanoic acid co-treated with Phytoestrogens] affects glutamate metabolic process] which affects the abundance of Pyrrolidonecarboxylic Acid, in MCF-7 Cells (PMID 33325755)
- [Plasticizers co-treated with Cosmetics co-treated with Flame Retardants co-treated with perfluorooctanoic acid co-treated with Phytoestrogens] affects glutathione metabolic process, in MCF-7 Cells (PMID 33325755)
- [[Plasticizers co-treated with Cosmetics co-treated with Flame Retardants co-treated with perfluorooctanoic acid co-treated with Phytoestrogens] affects glutathione metabolic process] which affects the abundance of Glutathione, in MCF-7 Cells (PMID 33325755)
- [[Plasticizers co-treated with Cosmetics co-treated with Flame Retardants co-treated with perfluorooctanoic acid co-treated with Phytoestrogens] affects glutathione metabolic process] which affects the abundance of Glutathione Disulfide, in MCF-7 Cells (PMID 33325755)
- [Plasticizers co-treated with Cosmetics co-treated with Flame Retardants co-treated with perfluorooctanoic acid co-treated with Phytoestrogens] affects glycerol-3-phosphate biosynthetic process, in MCF-7 Cells (PMID 33325755)
- [[Plasticizers co-treated with Cosmetics co-treated with Flame Retardants co-treated with perfluorooctanoic acid co-treated with Phytoestrogens] affects glycerol-3-phosphate biosynthetic process] which affects the abundance of alpha-glycerophosphoric acid, in MCF-7 Cells (PMID 33325755)
- [Plasticizers co-treated with Cosmetics co-treated with Flame Retardants co-treated with perfluorooctanoic acid co-treated with Phytoestrogens] affects glycine metabolic process, in MCF-7 Cells (PMID 33325755)
- [[Plasticizers co-treated with Cosmetics co-treated with Flame Retardants co-treated with perfluorooctanoic acid co-treated with Phytoestrogens] affects glycine metabolic process] which affects the abundance of Glycine, in MCF-7 Cells (PMID 33325755)
- [Plasticizers co-treated with Cosmetics co-treated with Flame Retardants co-treated with perfluorooctanoic acid co-treated with Phytoestrogens] affects GTP metabolic process, in MCF-7 Cells (PMID 33325755)
- [[Plasticizers co-treated with Cosmetics co-treated with Flame Retardants co-treated with perfluorooctanoic acid co-treated with Phytoestrogens] affects GTP metabolic process] which affects the abundance of Guanosine Triphosphate, in MCF-7 Cells (PMID 33325755)
- [Plasticizers co-treated with Cosmetics co-treated with Flame Retardants co-treated with perfluorooctanoic acid co-treated with Phytoestrogens] affects lactate metabolic process, in MCF-7 Cells (PMID 33325755)
- [[Plasticizers co-treated with Cosmetics co-treated with Flame Retardants co-treated with perfluorooctanoic acid co-treated with Phytoestrogens] affects lactate metabolic process] which affects the abundance of Lactic Acid, in MCF-7 Cells (PMID 33325755)
- [Plasticizers co-treated with Cosmetics co-treated with Flame Retardants co-treated with perfluorooctanoic acid co-treated with Phytoestrogens] affects leucine metabolic process, in MCF-7 Cells (PMID 33325755)
- [[Plasticizers co-treated with Cosmetics co-treated with Flame Retardants co-treated with perfluorooctanoic acid co-treated with Phytoestrogens] affects leucine metabolic process] which affects the abundance of Leucine, in MCF-7 Cells (PMID 33325755)
- [Plasticizers co-treated with Cosmetics co-treated with Flame Retardants co-treated with perfluorooctanoic acid co-treated with Phytoestrogens] affects lipid metabolic process, in MCF-7 Cells (PMID 33325755)
- [Plasticizers co-treated with Cosmetics co-treated with Flame Retardants co-treated with perfluorooctanoic acid co-treated with Phytoestrogens] affects malate metabolic process, in MCF-7 Cells (PMID 33325755)
- [[Plasticizers co-treated with Cosmetics co-treated with Flame Retardants co-treated with perfluorooctanoic acid co-treated with Phytoestrogens] affects malate metabolic process] which affects the abundance of malic acid, in MCF-7 Cells (PMID 33325755)
- [Plasticizers co-treated with Cosmetics co-treated with Flame Retardants co-treated with perfluorooctanoic acid co-treated with Phytoestrogens] affects NAD metabolic process, in MCF-7 Cells (PMID 33325755)
- [[Plasticizers co-treated with Cosmetics co-treated with Flame Retardants co-treated with perfluorooctanoic acid co-treated with Phytoestrogens] affects NAD metabolic process] which affects the abundance of NAD, in MCF-7 Cells (PMID 33325755)
- [Plasticizers co-treated with Cosmetics co-treated with Flame Retardants co-treated with perfluorooctanoic acid co-treated with Phytoestrogens] affects palmitic acid metabolic process, in MCF-7 Cells (PMID 33325755)
- [[Plasticizers co-treated with Cosmetics co-treated with Flame Retardants co-treated with perfluorooctanoic acid co-treated with Phytoestrogens] affects palmitic acid metabolic process] which affects the abundance of Palmitic Acid, in MCF-7 Cells (PMID 33325755)
- [Plasticizers co-treated with Cosmetics co-treated with Flame Retardants co-treated with perfluorooctanoic acid co-treated with Phytoestrogens] affects pantothenate metabolic process, in MCF-7 Cells (PMID 33325755)
- [[Plasticizers co-treated with Cosmetics co-treated with Flame Retardants co-treated with perfluorooctanoic acid co-treated with Phytoestrogens] affects pantothenate metabolic process] which affects the abundance of Pantothenic Acid, in MCF-7 Cells (PMID 33325755)
- [Plasticizers co-treated with Cosmetics co-treated with Flame Retardants co-treated with perfluorooctanoic acid co-treated with Phytoestrogens] affects proline metabolic process, in MCF-7 Cells (PMID 33325755)
- [[Plasticizers co-treated with Cosmetics co-treated with Flame Retardants co-treated with perfluorooctanoic acid co-treated with Phytoestrogens] affects proline metabolic process] which affects the abundance of Proline, in MCF-7 Cells (PMID 33325755)
- [Plasticizers co-treated with Cosmetics co-treated with Flame Retardants co-treated with perfluorooctanoic acid co-treated with Phytoestrogens] affects taurine metabolic process, in MCF-7 Cells (PMID 33325755)
- [[Plasticizers co-treated with Cosmetics co-treated with Flame Retardants co-treated with perfluorooctanoic acid co-treated with Phytoestrogens] affects taurine metabolic process] which affects the abundance of Taurine, in MCF-7 Cells (PMID 33325755)
- [Plasticizers co-treated with Cosmetics co-treated with Flame Retardants co-treated with perfluorooctanoic acid co-treated with Phytoestrogens] affects thymidine metabolic process, in MCF-7 Cells (PMID 33325755)
- [[Plasticizers co-treated with Cosmetics co-treated with Flame Retardants co-treated with perfluorooctanoic acid co-treated with Phytoestrogens] affects thymidine metabolic process] which affects the abundance of Thymidine, in MCF-7 Cells (PMID 33325755)
- [Plasticizers co-treated with Cosmetics co-treated with Flame Retardants co-treated with perfluorooctanoic acid co-treated with Phytoestrogens] affects tryptophan metabolic process, in MCF-7 Cells (PMID 33325755)
- [[Plasticizers co-treated with Cosmetics co-treated with Flame Retardants co-treated with perfluorooctanoic acid co-treated with Phytoestrogens] affects tryptophan metabolic process] which affects the abundance of Tryptophan, in MCF-7 Cells (PMID 33325755)
- [Plasticizers co-treated with Cosmetics co-treated with Flame Retardants co-treated with perfluorooctanoic acid co-treated with Phytoestrogens] affects UDP-glucose metabolic process, in MCF-7 Cells (PMID 33325755)
- [[Plasticizers co-treated with Cosmetics co-treated with Flame Retardants co-treated with perfluorooctanoic acid co-treated with Phytoestrogens] affects UDP-glucose metabolic process] which affects the abundance of Uridine Diphosphate Glucose, in MCF-7 Cells (PMID 33325755)
- [Plasticizers co-treated with Cosmetics co-treated with Flame Retardants co-treated with perfluorooctanoic acid co-treated with Phytoestrogens] affects UDP metabolic process, in MCF-7 Cells (PMID 33325755)
- [[Plasticizers co-treated with Cosmetics co-treated with Flame Retardants co-treated with perfluorooctanoic acid co-treated with Phytoestrogens] affects UDP metabolic process] which affects the abundance of Uridine Diphosphate, in MCF-7 Cells (PMID 33325755)
- [[Plasticizers co-treated with Cosmetics co-treated with Flame Retardants co-treated with perfluorooctanoic acid co-treated with Phytoestrogens] affects UDP metabolic process] which affects the abundance of Uridine Diphosphate N-Acetylglucosamine, in MCF-7 Cells (PMID 33325755)
- [Plasticizers co-treated with Cosmetics co-treated with Flame Retardants co-treated with perfluorooctanoic acid co-treated with Phytoestrogens] affects uridine metabolic process, in MCF-7 Cells (PMID 33325755)
- [[Plasticizers co-treated with Cosmetics co-treated with Flame Retardants co-treated with perfluorooctanoic acid co-treated with Phytoestrogens] affects uridine metabolic process] which affects the abundance of Uridine, in MCF-7 Cells (PMID 33325755)
- [[Plasticizers co-treated with Cosmetics co-treated with Flame Retardants co-treated with perfluorooctanoic acid co-treated with Phytoestrogens] affects uridine metabolic process] which affects the abundance of Uridine Diphosphate Glucuronic Acid, in MCF-7 Cells (PMID 33325755)
- [Plasticizers co-treated with Cosmetics co-treated with Flame Retardants co-treated with perfluorooctanoic acid co-treated with Phytoestrogens] affects UTP metabolic process, in MCF-7 Cells (PMID 33325755)
- [[Plasticizers co-treated with Cosmetics co-treated with Flame Retardants co-treated with perfluorooctanoic acid co-treated with Phytoestrogens] affects UTP metabolic process] which affects the abundance of Uridine Triphosphate, in MCF-7 Cells (PMID 33325755)
